RHEA:56784: folate gamma-glutamyl hydrolase

Enzyme classification: EC 3.4.19.9, folate gamma-glutamyl hydrolase
Equation: (6S)-5,6,7,8-tetrahydrofolyl-(gamma-L-Glu)(n) + (n-1) H2O = (6S)-5,6,7,8-tetrahydrofolate + (n-1) L-glutamate
Left side:
- (6S)-5,6,7,8-tetrahydrofolyl-(gamma-L-Glu)(n): POLYMER:14738; formula C14H15N6O3(C5H6NO3)n, charge (-1)(-1)n; polymer of CHEBI:141005
- n-1 x H2O [water]: CHEBI:15377; formula H2O, charge 0; SMILES O
Right side:
- (6S)-5,6,7,8-tetrahydrofolate [(6S)-5,6,7,8-tetrahydrofolate(2−)]: CHEBI:57453; formula C19H21N7O6, charge -2; SMILES Nc1nc2c(c(=O)[nH]1)N[C@@H](CNc1ccc(C(=O)N[C@@H](CCC(=O)[O-])C(=O)[O-])cc1)CN2
- n-1 x L-glutamate [L-glutamate(1−)]: CHEBI:29985; formula C5H8NO4, charge -1; SMILES [NH3+][C@@H](CCC(=O)[O-])C(=O)[O-]
Status: approved, chemically balanced.
Gene Ontology function: GO:0034722 gamma-glutamyl-peptidase activity
Cross-references: MetaCyc RXN-3741; KEGG R04242

Enzymes curated in Swiss-Prot (10 proteins, 7 organisms):
- Homo sapiens (Human): GGH, Gamma-glutamyl hydrolase (Q92820; physiological direction left-to-right; experimental; PMID:11005824)
- Rattus norvegicus (Rat): Ggh, Gamma-glutamyl hydrolase (Q62867; physiological direction left-to-right; experimental; PMID:8343522, PMID:8621474)
- Arabidopsis thaliana (Mouse-ear cress): GGH2, Gamma-glutamyl hydrolase 2 (O65355); GGH1, Gamma-glutamyl hydrolase 1 (Q9SYL6); GGH3, Probable gamma-glutamyl hydrolase 3 (Q9ZV85)
- Bos taurus (Bovine): GGH, Gamma-glutamyl hydrolase (A7YWG4)
- Dictyostelium discoideum (Social amoeba): gghB, Gamma-glutamyl hydrolase B (Q54HL4); gghA, Gamma-glutamyl hydrolase A (Q54LN4)
- Glycine max (Soybean) (Glycine hispida): Gamma-glutamyl hydrolase (P93164)
- Mus musculus (Mouse): Ggh, Gamma-glutamyl hydrolase (Q9Z0L8; physiological direction left-to-right; by similarity)

Literature: PMID:7565632, PMID:8343522, PMID:8816764, PMID:15961386, PMID:18757550, PMID:8621474
